PAK5 (p21 protein (Cdc42/Rac)-activated kinase 7)
Signalling relations curated in SPIKE. Organism: Homo sapiens.

Member of: PAK (family)
Upstream: MIR106A inhibits (-) PAK5. Luciferase activity assay [Li 2009, PMID 19782699]
Upstream: HNF4A regulates (effect not stated) PAK5 by transcription regulation [Niehof 2005, PMID 15615695]
Downstream: PAK5 inhibits (-) BAD by phosphorylation [Cotteret 2003, PMID 12897128]
Interacts with: PDLIM7 (IP) [PMID 16189514, 16713569]; HIGD1A (Y2H) [PMID 17145710, 17353931]; CDC42 (IP) [PMID 16189514]; RAD23B (IP) [PMID 16713569]; RAC1 (IP) [PMID 16189514]; FHL3 (IP) [PMID 16189514]; S100A7 (IP) [PMID 17353931]; S100A9 (IP) [PMID 17353931]; RPA3 (Y2H) [PMID 17145710, 17353931]; TUBGCP4 (Y2H) [PMID 16189514]; AP2S1 (IP) [PMID 17353931]; LZTS2 (IP) [PMID 16713569]; CCDC59 (Y2H) [PMID 17145710, 17353931]